Transmembrane 9 superfamily members
Organism: Homo sapiens
Source: HGNC, mainclass

Members (4):
1. TM9SF1, TM9SF2, TM9SF3, TM9SF4